Relations of Homo sapiens SYNPR in Comparative Toxicogenomics Database, through Pathway Commons
Gene-to-gene relations here were derived automatically, often by joining two papers through a shared chemical. They need not mean that one gene acts on the other.

SYNPR has its expression controlled by NOG [PMID 27188386].
SYNPR is affected by N-methyl-4-phenylpyridinium [PMID 24810058]; Resveratrol [PMID 23557933]; aflatoxin B1 [PMID 30157460]; benzo[a]pyrene [PMID 27901495]; dorsomorphin [PMID 27188386]; lead(0) [PMID 28903495]; mercury dibromide [PMID 26272509, 27188386]; methylmercury chloride [PMID 28001369]; p-chloromercuribenzoic acid [PMID 26272509]; panobinostat [PMID 26272509, 27188386]; rotenone [PMID 29955902]; sunitinib [PMID 31533062]; valproic acid [PMID 23179753, 24383497, 24935251, 25979313, 26272509, 27188386 and 1 more].